Transport reactions in Homo sapiens (part 3 of 4)
Subsystem of Bordbar2011_MultiTissueType_MetabolicNetwork (BioModels MODEL1111070003), a genome-scale metabolic model of Homo sapiens. It holds 582 reactions.

reaction | equation | compartment | EC | gene rule | PMID
M_ATPSb: ATPase, cytosolic | ATP [myocyte_cytosol] + H2O [myocyte_cytosol] -> H+ [blood] + ADP [myocyte_cytosol] + Phosphate [myocyte_cytosol] | several | - | - | -
M_CLPNtm_Hsa_Myc: cardiolipin reversible transport, mitochondria, myocyte | "cardiolipin, myocyte" [myocyte_mitochondrion] <-> "cardiolipin, myocyte" [myocyte_cytosol] | several | - | - | -
M_CO2tb: CO2 transport out via diffusion | CO2 [blood] <-> CO2 [myocyte_cytosol] | several | - | - | -
M_CO2ter: CO2 transport, endoplasmic reticulum | CO2 [myocyte_cytosol] <-> CO2 [myocyte_endoplasmic_reticulum] | several | - | - | -
M_CO2tm: CO2 transport (diffusion), mitochondrial | CO2 [myocyte_cytosol] <-> CO2 [myocyte_mitochondrion] | several | - | - | -
M_CO2tp: CO2 peroxisomal transport | CO2 [myocyte_cytosol] <-> CO2 [myocyte_peroxisome] | several | - | - | -
M_CREATt2b: Creatine Na+ symporter, blood to cytosol | Creatine [blood] + Sodium [blood] <-> Creatine [myocyte_cytosol] + Sodium [myocyte_cytosol] | several | - | - | -
M_CREATtm: Creatine transport to/from mitochondria via diffusion | Creatine [myocyte_cytosol] -> Creatine [myocyte_mitochondrion] | several | - | - | -
M_CRNtuNab: L-carnitine inward transport by Na+ symport | L-Carnitine [blood] + Sodium [blood] -> L-Carnitine [myocyte_cytosol] + Sodium [myocyte_cytosol] | several | - | - | -
M_CRNDSH3tm: docosahexaenoyl carnitine transport (C22:6Crn, n3) | L-Carnitine [myocyte_mitochondrion] + "docosahexaenoyl carnitine (C22:6Crn, n-3)" [myocyte_cytosol] <-> L-Carnitine [myocyte_cytosol] + "docosahexaenoyl carnitine (C22:6Crn, n-3)" [myocyte_mitochondrion] | several | - | - | -
M_CRNDSP3tm: docosapentaenoyl carnitine transport (C22:5Crn, n3) | L-Carnitine [myocyte_mitochondrion] + "docosapentaenoyl carnitine (C22:5Crn, n-3)" [myocyte_cytosol] <-> L-Carnitine [myocyte_cytosol] + "docosapentaenoyl carnitine (C22:5Crn, n-3)" [myocyte_mitochondrion] | several | - | - | -
M_CRNESP3tm: eicosatetraenoyl carnitine transport (C20:5Crn, n3) | L-Carnitine [myocyte_mitochondrion] + "eicosapentaenoyl carnitine (C20:5Crn, n-3)" [myocyte_cytosol] <-> L-Carnitine [myocyte_cytosol] + "eicosapentaenoyl carnitine (C20:5Crn, n-3)" [myocyte_mitochondrion] | several | - | - | -
M_CRNESR6tm: eicosatetraenoyl carnitine transport (C20:4Crn, n6) | L-Carnitine [myocyte_mitochondrion] + "eicosatetraenoyl carnitine (C20:4Crn, n-6)" [myocyte_cytosol] <-> L-Carnitine [myocyte_cytosol] + "eicosatetraenoyl carnitine (C20:4Crn, n-6)" [myocyte_mitochondrion] | several | - | - | -
M_CRNEST6tm: eicosatrienoyl carnitine transport (C20:3Crn, n6) | L-Carnitine [myocyte_mitochondrion] + "eicosatrienoyl carnitine (C20:3Crn, n-6)" [myocyte_cytosol] <-> L-Carnitine [myocyte_cytosol] + "eicosatrienoyl carnitine (C20:3Crn, n-6)" [myocyte_mitochondrion] | several | - | - | -
M_CRNHD7tm: hexadecenoyl carnitine transprot (C16:1Crn, n7) | L-Carnitine [myocyte_mitochondrion] + "hexadecenoyl carnitine (C16:1Crn, n-7)" [myocyte_cytosol] <-> L-Carnitine [myocyte_cytosol] + "hexadecenoyl carnitine (C16:1Crn, n-7)" [myocyte_mitochondrion] | several | - | - | -
M_CRNHPDtm: pentadecanoyl carnitine transferase (C17:0CoA), mitochondrial | L-Carnitine [myocyte_mitochondrion] + heptadecanoyl carnitine (C17:0Crn) [myocyte_cytosol] <-> L-Carnitine [myocyte_cytosol] + heptadecanoyl carnitine (C17:0Crn) [myocyte_mitochondrion] | several | - | - | -
M_CRNOD9tm: octadecenoyl carnitine transport (C18:1Crn, n9) | L-Carnitine [myocyte_mitochondrion] + "octadecenoyl carnitine (C18:1Crn, n9)" [myocyte_cytosol] <-> L-Carnitine [myocyte_cytosol] + "octadecenoyl carnitine (C18:1Crn, n9)" [myocyte_mitochondrion] | several | - | - | -
M_CRNODD6tm: octadecadienoyl carnitine transferase (C18:2Crn, n6) | L-Carnitine [myocyte_mitochondrion] + "octadecadienoyl carnitine (C18:2Crn, n-6)" [myocyte_cytosol] <-> L-Carnitine [myocyte_cytosol] + "octadecadienoyl carnitine (C18:2Crn, n-6)" [myocyte_mitochondrion] | several | - | - | -
M_CRNODT3tm: octadecatrienoyl carnitine transferase (C18:3Crn, n3) | L-Carnitine [myocyte_mitochondrion] + "octadecatrienoyl carnitine (C18:3Crn, n3)" [myocyte_cytosol] <-> L-Carnitine [myocyte_cytosol] + "octadecatrienoyl carnitine (C18:3Crn, n3)" [myocyte_mitochondrion] | several | - | - | -
M_CRNOTtm: octadecanoyl carnitine transport (C18:0Crn) | L-Carnitine [myocyte_mitochondrion] + Stearoylcarnitine (C18:0Crn) [myocyte_cytosol] <-> L-Carnitine [myocyte_cytosol] + Stearoylcarnitine (C18:0Crn) [myocyte_mitochondrion] | several | - | - | -
M_CRNPDTtm: pentadecanoyl carnitine transport (C15:0Crn) | L-Carnitine [myocyte_mitochondrion] + pentadecanoylcarnitine (C15:0Crn) [myocyte_cytosol] <-> L-Carnitine [myocyte_cytosol] + pentadecanoylcarnitine (C15:0Crn) [myocyte_mitochondrion] | several | - | - | -
M_CRNPPTtm: carnitine propionyltransferase | L-Carnitine [myocyte_mitochondrion] + propionyl-carnitine [myocyte_cytosol] <-> L-Carnitine [myocyte_cytosol] + propionyl-carnitine [myocyte_mitochondrion] | several | - | - | -
M_CRNPTtm: Palmitoylcarnitine shuttle (C16:0Crn), mitochondrial | L-Carnitine [myocyte_mitochondrion] + L-Palmitoylcarnitine (C16:0Crn) [myocyte_cytosol] <-> L-Carnitine [myocyte_cytosol] + L-Palmitoylcarnitine (C16:0Crn) [myocyte_mitochondrion] | several | - | - | -
M_CRNTTtm: tetradecanoyl carnitine transport (C14:0Crn) | L-Carnitine [myocyte_mitochondrion] + tetradecanoylcarnitine (C14:0Crn) [myocyte_cytosol] <-> L-Carnitine [myocyte_cytosol] + tetradecanoylcarnitine (C14:0Crn) [myocyte_mitochondrion] | several | - | - | -
M_CSNATtm: carnitine O-acetyltransferase | O-Acetylcarnitine [myocyte_cytosol] + L-Carnitine [myocyte_cytosol] <-> O-Acetylcarnitine [myocyte_mitochondrion] + L-Carnitine [myocyte_mitochondrion] | several | - | - | -
M_CRTNtirb: creatinine transport, blood | Creatinine [myocyte_cytosol] -> Creatinine [blood] | several | - | - | -
T_CRTNtbe: creatinine transport, blood | Creatinine [blood] -> Creatinine [extrasystem] | several | - | - | -
M_D-LACt2b: D-lactate transport via proton symport, blood | H+ [myocyte_cytosol] + D-Lactate [myocyte_cytosol] -> H+ [blood] + D-Lactate [blood] | several | - | - | -
H_D-LACt2b: D-lactate transport via proton symport, blood | H+ [blood] + D-Lactate [blood] -> H+ [hepatocyte_cytosol] + D-Lactate [hepatocyte_cytosol] | several | - | - | -
H_D-LACDcm: D-lactate dehydrogenase, cytosolic/mitochondrial | 2 Ferricytochrome c [hepatocyte_mitochondrion] + D-Lactate [hepatocyte_cytosol] -> 2 Ferrocytochrome c [hepatocyte_mitochondrion] + 2 H+ [hepatocyte_cytosol] + Pyruvate [hepatocyte_cytosol] | several | - | - | -
H_CYOO4m: cytochrome c oxidase (mitochondrial 4 protons/4 cyto) | 4 Ferrocytochrome c [hepatocyte_mitochondrion] + 8 H+ [hepatocyte_mitochondrion] + O2 [hepatocyte_mitochondrion] -> 4 Ferricytochrome c [hepatocyte_mitochondrion] + 4 H+ [hepatocyte_cytosol] + 2 H2O [hepatocyte_mitochondrion] | several | - | - | -
H_CYOR4m-ubq10: ubiquinol-6 cytochrome c reductase, Complex III | 2 Ferricytochrome c [hepatocyte_mitochondrion] + 2 H+ [hepatocyte_mitochondrion] + Ubiquinol-10 [hepatocyte_mitochondrion] -> 2 Ferrocytochrome c [hepatocyte_mitochondrion] + 4 H+ [hepatocyte_cytosol] + Ubiquinone-10 [hepatocyte_mitochondrion] | several | - | - | -
H_PYRtim: pyruvate transport, mitochondrial | H+ [hepatocyte_cytosol] + Pyruvate [hepatocyte_cytosol] -> H+ [hepatocyte_mitochondrion] + Pyruvate [hepatocyte_mitochondrion] | several | - | - | -
T_D-LACt2be: D-lactate transport via proton symport, blood | H+ [extrasystem] + D-Lactate [extrasystem] <-> H+ [blood] + D-Lactate [blood] | several | - | - | -
M_D-LACtm: D-lactate transport, mitochondrial | H+ [myocyte_cytosol] + D-Lactate [myocyte_cytosol] <-> H+ [myocyte_mitochondrion] + D-Lactate [myocyte_mitochondrion] | several | - | - | -
M_DHORD3m-ubq10: dihydroorotate dehydrogenase (mitochondrial) | (S)-Dihydroorotate [myocyte_cytosol] + Ubiquinone-10 [myocyte_mitochondrion] <-> Orotate [myocyte_cytosol] + Ubiquinol-10 [myocyte_mitochondrion] | several | - | - | -
M_DMPPtp: dimethylallyl diphosphate transport, peroxisome | Dimethylallyl diphosphate [myocyte_peroxisome] <-> Dimethylallyl diphosphate [myocyte_cytosol] | several | - | - | -
M_FALDtm: formaldehyde transport via diffusion (mitochondrial) | Formaldehyde [myocyte_mitochondrion] <-> Formaldehyde [myocyte_cytosol] | several | - | - | -
M_FALDtp: formaldehyde transport, peroxisomal | Formaldehyde [myocyte_cytosol] <-> Formaldehyde [myocyte_peroxisome] | several | - | - | -
M_FE2tb: iron (II) transport, blood | Fe2+ [blood] + H+ [myocyte_cytosol] <-> H+ [blood] + Fe2+ [myocyte_cytosol] | several | - | - | -
M_FE2trm: iron (II) transport | Fe2+ [myocyte_cytosol] <-> Fe2+ [myocyte_mitochondrion] | several | - | - | -
M_FORter: formate transport via diffusion | Formate [myocyte_cytosol] <-> Formate [myocyte_endoplasmic_reticulum] | several | - | - | -
M_FRDPter: Farnesyl diphosphate transport | Farnesyl diphosphate [myocyte_cytosol] <-> Farnesyl diphosphate [myocyte_endoplasmic_reticulum] | several | - | - | -
M_FRUt1b: fructose transport (uniport: facilitated diffusion) | D-Fructose [blood] -> D-Fructose [myocyte_cytosol] | several | - | - | -
M_G3PDcm: glycerol-3-phosphate dehydrogenase (FAD), mitochondrial | FAD [myocyte_mitochondrion] + sn-Glycerol 3-phosphate [myocyte_cytosol] -> Dihydroxyacetone phosphate [myocyte_cytosol] + FADH2 [myocyte_mitochondrion] | several | - | - | -
M_G6Pter: glucose 6-phosphate endoplasmic reticular transport via diffusion | D-Glucose 6-phosphate [myocyte_cytosol] <-> D-Glucose 6-phosphate [myocyte_endoplasmic_reticulum] | several | - | - | -
M_GL3Ptrm: glycerol-3-phosphate transport, mitochondrial | sn-Glycerol 3-phosphate [myocyte_cytosol] <-> sn-Glycerol 3-phosphate [myocyte_mitochondrion] | several | - | - | -
M_GLUSAtm: L-Glutamate 5-semialdehyde transport, mitochondrial | L-Glutamate 5-semialdehyde [myocyte_cytosol] <-> L-Glutamate 5-semialdehyde [myocyte_mitochondrion] | several | - | - | -
M_GLYt4rb: glycine reversible transport via sodium symport, blood | Glycine [myocyte_cytosol] + Sodium [myocyte_cytosol] -> Glycine [blood] + Sodium [blood] | several | - | - | -
M_GLYtm: glycine passive transport to mitochondria | Glycine [myocyte_cytosol] <-> Glycine [myocyte_mitochondrion] | several | - | - | -
M_GLYtp: glycine transport, peroxisomal | Glycine [myocyte_cytosol] <-> Glycine [myocyte_peroxisome] | several | - | - | -
M_H2O2tm: hydrogen peroxide mitochondrial transport | Hydrogen peroxide [myocyte_cytosol] <-> Hydrogen peroxide [myocyte_mitochondrion] | several | - | - | -
M_H2Ot5b: H2O transport via diffusion | H2O [blood] <-> H2O [myocyte_cytosol] | several | - | - | -
M_H2Oter: H2O endoplasmic reticulum transport | H2O [myocyte_cytosol] <-> H2O [myocyte_endoplasmic_reticulum] | several | - | - | -
M_H2Otm: H2O transport, mitochondrial | H2O [myocyte_cytosol] <-> H2O [myocyte_mitochondrion] | several | - | - | -
M_HMGCOAtm: Hydroxymethylglutaryl-CoA reversible mitochondrial transport | Hydroxymethylglutaryl-CoA [myocyte_cytosol] <-> Hydroxymethylglutaryl-CoA [myocyte_mitochondrion] | several | - | - | -
M_IPDPtp: isopentenyl diphosphate transport, peroxisome | Isopentenyl diphosphate [myocyte_peroxisome] <-> Isopentenyl diphosphate [myocyte_cytosol] | several | - | - | -
M_L-LACt2b: L-lactate reversible transport via proton symport | H+ [myocyte_cytosol] + L-Lactate [myocyte_cytosol] -> H+ [blood] + L-Lactate [blood] | several | - | - | -
M_LEUtb: L-leucine transport via diffusion, blood | L-Leucine [blood] <-> L-Leucine [myocyte_cytosol] | several | - | - | -
M_LEUtm: Leucine transport, Homo Sapiens mitochondria | L-Leucine [myocyte_cytosol] <-> L-Leucine [myocyte_mitochondrion] | several | - | - | -
M_LYStb: L-lysine transport via diffusion, blood | L-Lysine [blood] <-> L-Lysine [myocyte_cytosol] | several | - | - | -
M_LYStm: Lysine mitochondrial transport via ornithine carrier | H+ [myocyte_mitochondrion] + L-Lysine [myocyte_cytosol] <-> H+ [myocyte_cytosol] + L-Lysine [myocyte_mitochondrion] | several | - | - | -
M_MEVtp: mevalonate transport, peroxisome | (R)-Mevalonate [myocyte_peroxisome] <-> (R)-Mevalonate [myocyte_cytosol] | several | - | - | -
M_MLTHFtm: 5,10-Methylenetetrahydrofolate transport, diffusion, mitochondrial | "5,10-Methylenetetrahydrofolate" [myocyte_cytosol] <-> "5,10-Methylenetetrahydrofolate" [myocyte_mitochondrion] | several | - | - | -
M_MMALSAtm: (S)-Methylmalonate semialdehyde transport, mitochondrial | (S)-Methylmalonate semialdehyde [myocyte_mitochondrion] <-> (S)-Methylmalonate semialdehyde [myocyte_cytosol] | several | - | - | -
M_MMALtm: Methylmalonate transport, mitochondrial | Methylmalonate [myocyte_mitochondrion] <-> Methylmalonate [myocyte_cytosol] | several | - | - | -
M_NADH4-u10m: NADH dehydrogenase, mitochondrial | 5 H+ [myocyte_mitochondrion] + NADH [myocyte_mitochondrion] + Ubiquinone-10 [myocyte_mitochondrion] -> 4 H+ [myocyte_cytosol] + NAD+ [myocyte_mitochondrion] + Ubiquinol-10 [myocyte_mitochondrion] | several | - | - | -
M_NAt7b: sodium transport in/out via proton antiport (one H+), blood | H+ [blood] + Sodium [myocyte_cytosol] <-> Sodium [blood] + H+ [myocyte_cytosol] | several | - | - | -
M_NH4tb: ammonium transport via diffusion | Ammonium [blood] <-> Ammonium [myocyte_cytosol] | several | - | - | -
M_NH4tm: NH3 mitochondrial transport | Ammonium [myocyte_cytosol] <-> Ammonium [myocyte_mitochondrion] | several | - | - | -
M_O2tb: O2 transport in via diffusion | O2 [blood] <-> O2 [myocyte_cytosol] | several | - | - | -
M_O2ter: O2 endoplamic reticulum transport | O2 [myocyte_cytosol] <-> O2 [myocyte_endoplasmic_reticulum] | several | - | - | -
M_O2trm: O2 transport (diffusion) | O2 [myocyte_cytosol] <-> O2 [myocyte_mitochondrion] | several | - | - | -
M_ORNCITRtm: Ornithine/citrulline antiport, mitocondiral | L-Citrulline [myocyte_mitochondrion] + H+ [myocyte_mitochondrion] + L-Ornithine [myocyte_cytosol] <-> L-Citrulline [myocyte_cytosol] + H+ [myocyte_cytosol] + L-Ornithine [myocyte_mitochondrion] | several | - | - | -
M_ORNtrm: ornithine transport, mitochondrial | H+ [myocyte_mitochondrion] + L-Ornithine [myocyte_cytosol] <-> H+ [myocyte_cytosol] + L-Ornithine [myocyte_mitochondrion] | several | - | - | -
M_PAtm_Hsa_Myc: phosphatidate reversible transport, mitochondrial, myocyte | "Phosphatidate, Human Myocyte" [myocyte_cytosol] <-> "Phosphatidate, Human Myocyte" [myocyte_mitochondrion] | several | - | - | -
M_PCREATtm: Phosphocreatine transport to/from mitochondria via diffusion | Phosphocreatine [myocyte_mitochondrion] -> Phosphocreatine [myocyte_cytosol] | several | - | - | -
M_PHEMEtm: Heme transport to cytosol | Protoheme [myocyte_mitochondrion] <-> Protoheme [myocyte_cytosol] | several | - | - | -
M_PHEMEtb: heme transport, blood | Protoheme [blood] <-> Protoheme [myocyte_cytosol] | several | - | - | -
M_PIt2p: phosphate peroxisomal transport via proton symport | H+ [myocyte_cytosol] + Phosphate [myocyte_cytosol] <-> H+ [myocyte_peroxisome] + Phosphate [myocyte_peroxisome] | several | - | - | -
M_PIt6b: phosphate transport in/out via proton symporter | H+ [blood] + Phosphate [blood] <-> H+ [myocyte_cytosol] + Phosphate [myocyte_cytosol] | several | - | - | -
M_PIter: phosphate transporter, endoplasmic reticulum | H+ [myocyte_cytosol] + Phosphate [myocyte_cytosol] <-> H+ [myocyte_endoplasmic_reticulum] + Phosphate [myocyte_endoplasmic_reticulum] | several | - | - | -
M_PItm: phosphate transporter, mitochondrial | H+ [myocyte_cytosol] + Phosphate [myocyte_cytosol] <-> H+ [myocyte_mitochondrion] + Phosphate [myocyte_mitochondrion] | several | - | - | -
M_PPP9tm: protoporphyrin transport, mitochondrial | Protoporphyrin [myocyte_mitochondrion] <-> Protoporphyrin [myocyte_cytosol] | several | - | - | -
M_PROt4rb: Na+/Proline-L symporter, blood | Sodium [myocyte_cytosol] + L-Proline [myocyte_cytosol] -> Sodium [blood] + L-Proline [blood] | several | - | - | -
A_PROt4rb: Na+/Proline-L symporter, blood | Sodium [blood] + L-Proline [blood] <-> Sodium [adipocyte_cytosol] + L-Proline [adipocyte_cytosol] | several | - | - | -
H_PROt4rb: Na+/Proline-L symporter, blood | Sodium [blood] + L-Proline [blood] <-> Sodium [hepatocyte_cytosol] + L-Proline [hepatocyte_cytosol] | several | - | - | -
H_PROtm: L-proline transport, diffusion, mitochondrial | L-Proline [hepatocyte_cytosol] <-> L-Proline [hepatocyte_mitochondrion] | several | - | - | -
T_PROt4be: Na+/Proline-L symporter, blood | Sodium [extrasystem] + L-Proline [extrasystem] <-> Sodium [blood] + L-Proline [blood] | several | - | - | -
M_PROtm: L-proline transport, diffusion, mitochondrial | L-Proline [myocyte_cytosol] <-> L-Proline [myocyte_mitochondrion] | several | - | - | -
M_PTRCtm: putrescine transport, mitochondria | Putrescine [myocyte_mitochondrion] <-> Putrescine [myocyte_cytosol] | several | - | - | -
M_SARCStrm: Sarcosine transport (mitochondrial) | Sarcosine [myocyte_cytosol] <-> Sarcosine [myocyte_mitochondrion] | several | - | - | -
M_SARCStrp: Sarcosine transport (peroxisomal) | Sarcosine [myocyte_cytosol] <-> Sarcosine [myocyte_peroxisome] | several | - | - | -
M_THD1im: NAD(P) transhydrogenase | H+ [myocyte_cytosol] + NADH [myocyte_mitochondrion] + NADP+ [myocyte_mitochondrion] -> H+ [myocyte_mitochondrion] + NAD+ [myocyte_mitochondrion] + NADPH [myocyte_mitochondrion] | several | - | - | -
M_THFtm: 5,6,7,8-Tetrahydrofolate transport, diffusion, mitochondrial | "5,6,7,8-Tetrahydrofolate" [myocyte_cytosol] <-> "5,6,7,8-Tetrahydrofolate" [myocyte_mitochondrion] | several | - | - | -
M_TRPtb: L-tryptophan transport, blood | L-Tryptophan [blood] <-> L-Tryptophan [myocyte_cytosol] | several | - | - | -
M_TYRtb: L-tyrosine transport | L-Tyrosine [blood] <-> L-Tyrosine [myocyte_cytosol] | several | - | - | -
M_UREAtb: Urea transport via facilitate diffusion, blood | Urea [blood] <-> Urea [myocyte_cytosol] | several | - | - | -
M_UREAtm: Urea transport via diffusion | Urea [myocyte_cytosol] <-> Urea [myocyte_mitochondrion] | several | - | - | -
T_ADRNtbe: fatty acid transport via diffusion, extrasystem | "ocosatetraenoate (C22:4, n-6)" [blood] <-> "ocosatetraenoate (C22:4, n-6)" [extrasystem] | several | - | - | -
T_ASNt4be: L-asparagine transport in via sodium symport, blood | L-Asparagine [extrasystem] + Sodium [extrasystem] <-> L-Asparagine [blood] + Sodium [blood] | several | - | - | -
A_ASNt4rb: L-asparagine transport in via sodium symport, blood | L-Asparagine [blood] + Sodium [blood] <-> L-Asparagine [adipocyte_cytosol] + Sodium [adipocyte_cytosol] | several | - | - | -
H_ASNt4rb: L-asparagine transport in via sodium symport, blood | L-Asparagine [blood] + Sodium [blood] <-> L-Asparagine [hepatocyte_cytosol] + Sodium [hepatocyte_cytosol] | several | - | - | -
M_ASNt4rb: L-asparagine transport in via sodium symport, blood | L-Asparagine [blood] + Sodium [blood] <-> L-Asparagine [myocyte_cytosol] + Sodium [myocyte_cytosol] | several | - | - | - Closed in the default model.
T_CHOLtbe: Choline transport, blood | Choline [extrasystem] <-> Choline [blood] | several | - | - | -
A_CHOLtb: Choline transport, blood | Choline [blood] <-> Choline [adipocyte_cytosol] | several | - | - | -
H_CHOLtb: Choline transport, blood | Choline [blood] <-> Choline [hepatocyte_cytosol] | several | - | - | -
M_CHOLtb: Choline transport, blood | Choline [blood] <-> Choline [myocyte_cytosol] | several | - | - | -
T_CO2t_blood: CO2 transport out via diffusion, exchange w blood | CO2 [blood] -> CO2 [extrasystem] | several | - | - | -
T_CRNtuNabe: L-carnitine inward transport by Na+ symport | L-Carnitine [blood] + Sodium [blood] <-> L-Carnitine [extrasystem] + Sodium [extrasystem] | several | - | - | -
T_DCSEA9tbe: docosenoate (C22:1, n-9) transport | "docosenoate (C22:1, n-9)" [extrasystem] -> "docosenoate (C22:1, n-9)" [blood] | several | - | - | -
T_DCSHEA3tbe: docosahexaenoate (C22:6, n-3) transport | "docosahexaenoate (C22:6, n-3)" [extrasystem] -> "docosahexaenoate (C22:6, n-3)" [blood] | several | - | - | -
A_DCSHEA3tb: docosahexaenoate (C22:6, n-3) transport | "docosahexaenoate (C22:6, n-3)" [blood] <-> "docosahexaenoate (C22:6, n-3)" [adipocyte_cytosol] | several | - | - | -
H_DCSHEA3tb: docosahexaenoate (C22:6, n-3) transport | "docosahexaenoate (C22:6, n-3)" [blood] <-> "docosahexaenoate (C22:6, n-3)" [hepatocyte_cytosol] | several | - | - | -
M_DCSHEA3tb: docosahexaenoate (C22:6, n-3) transport | "docosahexaenoate (C22:6, n-3)" [blood] -> "docosahexaenoate (C22:6, n-3)" [myocyte_cytosol] | several | - | - | -
T_DCSPEA3tbe: Docosapentaenoate (C22:5, n-3) | "docosapentaenoate (C22:5, n-3)" [extrasystem] -> "docosapentaenoate (C22:5, n-3)" [blood] | several | - | - | -
A_DCSPEA3tb: Docosapentaenoate (C22:5, n-3) | "docosapentaenoate (C22:5, n-3)" [blood] <-> "docosapentaenoate (C22:5, n-3)" [adipocyte_cytosol] | several | - | - | -
H_DCSPEA3tb: Docosapentaenoate (C22:5, n-3) | "docosapentaenoate (C22:5, n-3)" [blood] <-> "docosapentaenoate (C22:5, n-3)" [hepatocyte_cytosol] | several | - | - | -
M_DCSPEA3tb: Docosapentaenoate (C22:5, n-3) | "docosapentaenoate (C22:5, n-3)" [blood] <-> "docosapentaenoate (C22:5, n-3)" [myocyte_cytosol] | several | - | - | -
T_DCSPEA6tbe: Docosapentaenoate (C22:5, n-6) transport | "docosapentaenoate (C22:5, n-6)" [extrasystem] -> "docosapentaenoate (C22:5, n-6)" [blood] | several | - | - | -
H_DCSPEA6tb: Docosapentaenoate (C22:5, n-6) transport | "docosapentaenoate (C22:5, n-6)" [blood] <-> "docosapentaenoate (C22:5, n-6)" [hepatocyte_cytosol] | several | - | - | -
T_DDCAtbe: dodecanoate (C12:0) mammalian cell transport | dodecanoate (C12:0) [extrasystem] -> dodecanoate (C12:0) [blood] | several | - | - | -
T_ECSEA11tbe: eicosenoate (C20:1, n-11) transport | "eicosenoate (C20:1, n-11)" [extrasystem] -> "eicosenoate (C20:1, n-11)" [blood] | several | - | - | -
T_ECSEA9tbe: eicosenoate (C20:1, n-9) transport | "eicosenoate (C20:1, n-9)" [extrasystem] -> "eicosenoate (C20:1, n-9)" [blood] | several | - | - | -
T_ECSFAtbe: eicosanoate transport (n-C20:0), cytosol to blood | Eicosanoate (n-C20:0) [extrasystem] -> Eicosanoate (n-C20:0) [blood] | several | - | - | -
A_ECSFAtb: eicosanoate transport (n-C20:0), cytosol to blood | Eicosanoate (n-C20:0) [blood] <-> Eicosanoate (n-C20:0) [adipocyte_cytosol] | several | - | - | -
H_ECSFAtb: eicosanoate transport (n-C20:0), cytosol to blood | Eicosanoate (n-C20:0) [blood] <-> Eicosanoate (n-C20:0) [hepatocyte_cytosol] | several | - | - | -
T_ECSPEA3tbe: Eicosapentaenoate (C20:5, n-3)  transport | "eicosapentaenoate (C20:5, n-3)" [extrasystem] -> "eicosapentaenoate (C20:5, n-3)" [blood] | several | - | - | -
H_ECSPEA3tb: Eicosapentaenoate (C20:5, n-3)  transport | "eicosapentaenoate (C20:5, n-3)" [blood] <-> "eicosapentaenoate (C20:5, n-3)" [hepatocyte_cytosol] | several | - | - | -
M_ECSPEA3tb: Eicosapentaenoate (C20:5, n-3)  transport | "eicosapentaenoate (C20:5, n-3)" [blood] <-> "eicosapentaenoate (C20:5, n-3)" [myocyte_cytosol] | several | - | - | -
T_ECSTEA6tbe: Eicosatrienoate (C20:3, n-6)  transport | "eicosatrienoate (C20:3, n-6)" [extrasystem] -> "eicosatrienoate (C20:3, n-6)" [blood] | several | - | - | -
A_ECSTEA6tb: Eicosatrienoate (C20:3, n-6)  transport | "eicosatrienoate (C20:3, n-6)" [blood] <-> "eicosatrienoate (C20:3, n-6)" [adipocyte_cytosol] | several | - | - | -
H_ECSTEA6tb: Eicosatrienoate (C20:3, n-6)  transport | "eicosatrienoate (C20:3, n-6)" [blood] <-> "eicosatrienoate (C20:3, n-6)" [hepatocyte_cytosol] | several | - | - | -
M_ECSTEA6tb: Eicosatrienoate (C20:3, n-6)  transport | "eicosatrienoate (C20:3, n-6)" [blood] -> "eicosatrienoate (C20:3, n-6)" [myocyte_cytosol] | several | - | - | -
T_ECSTEA9tbe: Eicosatrienoate (C20:3, n-9)  transport | "eicosatrienoate (C20:3,n-9)" [extrasystem] -> "eicosatrienoate (C20:3,n-9)" [blood] | several | - | - | -
H_ECSTEA9tb: Eicosatrienoate (C20:3, n-9)  transport | "eicosatrienoate (C20:3,n-9)" [blood] <-> "eicosatrienoate (C20:3,n-9)" [hepatocyte_cytosol] | several | - | - | -
T_ECSTTEA3tbe: Eicosatetraenoate (C20:4, n-3)  transport | "eicosatetraenoate (C20:4, n-3)" [extrasystem] -> "eicosatetraenoate (C20:4, n-3)" [blood] | several | - | - | -
H_ECSTTEA3tb: Eicosatetraenoate (C20:4, n-3)  transport | "eicosatetraenoate (C20:4, n-3)" [blood] <-> "eicosatetraenoate (C20:4, n-3)" [hepatocyte_cytosol] | several | - | - | -
T_ECSTTEA6tbe: Eicosatetraenoate (C20:4, n-6) transport | "eicosatetraenoate (C20:4, n-6)" [extrasystem] -> "eicosatetraenoate (C20:4, n-6)" [blood] | several | - | - | -
A_ECSTTEA6tb: Eicosatetraenoate (C20:4, n-6) transport | "eicosatetraenoate (C20:4, n-6)" [blood] <-> "eicosatetraenoate (C20:4, n-6)" [adipocyte_cytosol] | several | - | - | -
H_ECSTTEA6tb: Eicosatetraenoate (C20:4, n-6) transport | "eicosatetraenoate (C20:4, n-6)" [blood] -> "eicosatetraenoate (C20:4, n-6)" [hepatocyte_cytosol] | several | - | - | -
M_ECSTTEA6tb: Eicosatetraenoate (C20:4, n-6) transport | "eicosatetraenoate (C20:4, n-6)" [blood] <-> "eicosatetraenoate (C20:4, n-6)" [myocyte_cytosol] | several | - | - | -
T_FE2tbe: iron (II) transport, blood | Fe2+ [blood] + H+ [extrasystem] <-> H+ [blood] + Fe2+ [extrasystem] | several | - | - | -
T_FRUt1be: fructose transport (uniport: facilitated diffusion) | D-Fructose [blood] <-> D-Fructose [extrasystem] | several | - | - | -
T_GLCtbe: glucose transport (uniport: facilitated diffusion) | D-Glucose [extrasystem] <-> D-Glucose [blood] | several | - | - | -
A_GLCt1b: glucose transport (uniport: facilitated diffusion) | D-Glucose [blood] <-> D-Glucose [adipocyte_cytosol] | several | - | - | - Closed in the default model.
A_GLCter: glucose transport, endoplasmic reticulum | D-Glucose [adipocyte_cytosol] <-> D-Glucose [adipocyte_endoplasmic_reticulum] | several | - | - | -
H_GLCt1b: glucose transport (uniport: facilitated diffusion) | D-Glucose [blood] <-> D-Glucose [hepatocyte_cytosol] | several | - | - | -
H_GLCter: glucose transport, endoplasmic reticulum | D-Glucose [hepatocyte_cytosol] <-> D-Glucose [hepatocyte_endoplasmic_reticulum] | several | - | - | -
M_GLCt1b: glucose transport (uniport: facilitated diffusion) | D-Glucose [blood] <-> D-Glucose [myocyte_cytosol] | several | - | - | - Closed in the default model.
M_GLCter: glucose transport, endoplasmic reticulum | D-Glucose [myocyte_cytosol] <-> D-Glucose [myocyte_endoplasmic_reticulum] | several | - | - | -
T_H2Ot_blood: H2O transport, adipocyte mitochondrial | H2O [blood] <-> H2O [extrasystem] | several | - | - | -
T_HCO3_NAtbe: bicarbonate transport (Na/HCO3 cotransport), blood | Bicarbonate [extrasystem] + Sodium [extrasystem] <-> Bicarbonate [blood] + Sodium [blood] | several | - | - | -
A_HCO3_NAtb: bicarbonate transport (Na/HCO3 cotransport), blood | Bicarbonate [blood] + Sodium [blood] <-> Bicarbonate [adipocyte_cytosol] + Sodium [adipocyte_cytosol] | several | - | - | -